Syk (MGI:MGI:99515)
GO-CAM causal activity model. Organism: Mus musculus.

Annotated activities:
- Syk has ATP binding [PMID 8798454]
- Syk has SH2 domain binding [PMID 27609517]
- Syk acts causally upstream of or within positive regulation of JUN kinase activity (occurs in mast cell) [PMID 9000133]
- Syk acts causally upstream of or within leukotriene biosynthetic process (occurs in mast cell) [PMID 9000133]
- Syk acts causally upstream of or within positive regulation of mast cell degranulation [PMID 9000133]
- Syk acts causally upstream of or within B cell receptor signaling pathway (occurs in B cell) [PMID 7499277]
- Syk acts causally upstream of or within positive regulation of B cell differentiation (occurs in liver) [PMID 7477352]
- Syk acts causally upstream of or within positive regulation of granulocyte macrophage colony-stimulating factor production [PMID 9000133]
- Syk acts causally upstream of or within positive regulation of B cell differentiation (occurs in peritoneal cavity) [PMID 7477353]
- Syk acts causally upstream of or within B cell receptor signaling pathway [PMID 8626447]
- Syk acts causally upstream of or within regulation of transcription by RNA polymerase II [PMID 23071339]
- Syk acts causally upstream of or within protein import into nucleus [PMID 23071339]
- Syk acts causally upstream of or within positive regulation of gamma-delta T cell differentiation (occurs in intestine) [PMID 8790395]
- Syk acts causally upstream of or within positive regulation of peptidyl-tyrosine phosphorylation [PMID 9000133]
- Syk acts causally upstream of or within cell surface receptor signaling pathway (occurs in mast cell) [PMID 9000133]
- Syk acts causally upstream of or within collagen-activated tyrosine kinase receptor signaling pathway [PMID 27609517]
- Syk acts causally upstream of or within positive regulation of gamma-delta T cell differentiation (occurs in thymus) [PMID 7477352]
- PR:000049791 acts causally upstream of or within positive regulation of peptidyl-tyrosine autophosphorylation (input PR:000049794; output PR:000049793) [PMID 27609517]
- Syk acts causally upstream of or within enzyme-linked receptor protein signaling pathway [PMID 7744830]
- Syk acts causally upstream of or within positive regulation of B cell differentiation (occurs in spleen) [PMID 7477353]
- Syk acts causally upstream of or within positive regulation of alpha-beta T cell proliferation [PMID 9275205]
- Syk acts causally upstream of or within beta selection [PMID 9275205]
- Syk acts causally upstream of or within intracellular signal transduction (occurs in mast cell) [PMID 9000133]
- Syk acts causally upstream of or within serotonin secretion (occurs in mast cell) [PMID 9000133]
- Syk acts causally upstream of or within positive regulation of MAPK cascade (occurs in mast cell) [PMID 9000133]
- Syk acts causally upstream of or within G protein-coupled receptor signaling pathway [PMID 11676469]
- Syk acts causally upstream of or within peptidyl-tyrosine phosphorylation [PMID 9099676]
- Syk acts causally upstream of or within positive regulation of cytokine production [PMID 19770268]
- Syk acts causally upstream of or within peptidyl-serine phosphorylation [PMID 23071339]
- Syk acts causally upstream of or within positive regulation of interleukin-3 production [PMID 9000133]
- Syk acts causally upstream of or within protein autophosphorylation [PMID 8626447]
- Syk acts causally upstream of or within cell surface receptor signaling pathway [PMID 9099676]
- PR:000049793 acts causally upstream of or within positive regulation of peptidyl-tyrosine autophosphorylation (input PR:000049792; output PR:000049791) [PMID 27609517]
- Syk acts causally upstream of or within peptidyl-tyrosine phosphorylation (occurs in B cell) [PMID 7499277]
- Syk acts causally upstream of or within positive regulation of calcium-mediated signaling [PMID 9000133]
- Syk acts causally upstream of or within intracellular signal transduction [PMID 8626447]
- Syk acts causally upstream of or within positive regulation of alpha-beta T cell differentiation [PMID 9275205]
- Syk acts causally upstream of or within positive regulation of B cell differentiation (occurs in bone marrow) [PMID 7477353]
- PR:000049795 acts causally upstream of or within positive regulation of peptidyl-tyrosine autophosphorylation (input PR:000049800; output PR:000049796) [PMID 27609517]
- Syk acts causally upstream of or within positive regulation of MAPK cascade [PMID 8626447]
- Syk has non-membrane spanning protein tyrosine kinase activity [PMID 8626447]
- Syk has phosphatase binding; occurs in platelet [PMID 27609517]
- Syk has protein binding; input Sh2b2 [PMID 10872802]
- Syk has protein binding; input Cd79a [PMID 8626447]
- PR:000049793 has protein binding [PMID 27609517]
- Syk has protein serine/threonine kinase activity [PMID 23071339]
- Syk has protein tyrosine kinase activity [PMID 9099676]
- Syk has protein tyrosine kinase activity; occurs in B cell [PMID 7499277]
Other statements:
- Syk (located in cytoplasm) [PMID 23071339]
- Syk (located in nucleus) [PMID 23071339]
- Syk (part of B cell receptor complex) [PMID 8626447]
- Syk (part of T cell receptor complex) [GO_REF:0000008]
- Syk (part of protein-containing complex) [PMID 23071339]